Organism: Homo sapiens
Source: CellChatDB complex, pathway

Members (23):
- ACKR1, ACKR3, CXCL1, CXCL10, CXCL11, CXCL12, CXCL13, CXCL16, CXCL2, CXCL3, CXCL5, CXCL6, CXCL8, CXCL9, CXCR1, CXCR2, CXCR3, CXCR4, CXCR5, CXCR6, PF4, PF4V1, PPBP

Category: CXCL